Voltage-dependent L-type calcium channel subunit beta-2 (gene CACNB2, UniProt Q08289, HMDBP07500, locus 10p12); also called CAB2, Calcium channel voltage-dependent subunit beta 2, Lambert-Eaton myasthenic syndrome antigen B, MYSB

Organism: Homo sapiens
Location: Cell membrane; Peripheral membrane protein; Cytoplasmic side; sarcolemma
General function: Involved in voltage-gated calcium channel activity
Specific function: The beta subunit of voltage-dependent calcium channels contributes to the function of the calcium channel by increasing peak calcium current, shifting the voltage dependencies of activation and inactivation, modulating G protein inhibition and controlling the alpha-1 subunit membrane targeting
Domains: Guanylate_kin (PF00625), VGCC_beta4Aa_N (PF12052)

Associated metabolites
Calcium; Verapamil; Isradipine (PMID 11752352); Nimodipine (PMID 11752352, 20334460, 19844625, 20661350, 17705883); Nisoldipine (PMID 11752352); Nicardipine (PMID 11752352); O-Desmethylverapamil (D-702) (PMID 19125880); Felodipine (PMID 11752352, 10525060, 17475903); Nitrendipine (PMID 11752352); Nifedipine (PMID 11752352); Nilvadipine (PMID 7898101, 1283184, 20933604)

Gene Ontology
Function: transmembrane transporter activity; voltage-gated calcium channel activity; calcium channel activity; cation channel activity; ion channel activity; ion transmembrane transporter activity; substrate-specific transmembrane transporter activity; transporter activity
Process: ion transport; cation transport; transport; establishment of localization; di-, tri-valent inorganic cation transport; divalent metal ion transport; calcium ion transport

References
PMID 15489334, PMID 15164054, PMID 16959974, PMID 17224476, PMID 8494331, PMID 9254841, PMID 17525370